Reaction: S-Adenosyl-L-methionine + (S)-6-O-Methylnorlaudanosoline <-> S-Adenosyl-L-homocysteine + (S)-Nororientaline (SABIO-RK)